DDX27 (DEAD (Asp-Glu-Ala-Asp) box polypeptide 27)
Signalling relations curated in SPIKE. Organism: Homo sapiens.

Interacts with: ARRB1 (Y2H) [PMID 17145710, 17353931]; PPP1R16A (IP) [PMID 16169070]; ARRB2 (Y2H) [PMID 17145710, 17353931]; LYAR (IP) [PMID 17353931]; YWHAG (Y2H) [PMID 20936779]